Organism: Burkholderia pseudomallei (strain 1106a)

Member: 3-deoxy-manno-octulosonate cytidylyltransferase, gene kdsB (BURPS1106A_0928), UniProt A3NS88, EC 2.7.7.38
  3-deoxy-alpha-D-manno-oct-2-ulosonate + CTP = CMP-3-deoxy-beta-D-manno-octulosonate + diphosphate [RHEA:23448]
  Location: Cytoplasm
  Function: Activates KDO (a required 8-carbon sugar) for incorporation into bacterial lipopolysaccharide in Gram-negative bacteria.
  Evidence for the pathway: by sequence model

Pathway: lipopolysaccharide biosynthesis (bacterial outer membrane biogenesis) in Burkholderia pseudomallei (strain 1106a).
